MNXR142738: DM C100mclPHA

Reaction: C10:0-Medium-chain length Polyhydroxyalkanoate. [side 1] = C10:0-Medium-chain length Polyhydroxyalkanoate. [side 2]
Mass and charge balanced. Transport between compartments.
Compounds:
- C10:0-Medium-chain length Polyhydroxyalkanoate. (MNXM6198; biggM:C100mclPHA)

The same reaction in each source database:
- BiGG DM_C100mclPHA_c (DM C100mclPHA): C10:0-Medium-chain length Polyhydroxyalkanoate. [model boundary] = C10:0-Medium-chain length Polyhydroxyalkanoate. [cytosol]
